Nom1 (MGI:MGI:1861749)
GO-CAM causal activity model. Organism: Mus musculus.

Annotated activities:
- Nom1 acts causally upstream of or within hair follicle maturation [PMID 25340873]